Organism: Homo sapiens
Category: Metabolic

Summary:
Sodium acetate is a drug that is not metabolized by the human body as determined by current research and biotransformer analysis. Sodium acetate passes through the liver and is then excreted from the body mainly through the kidney.

Proteins:
Solute carrier organic anion transporter family member 1B1 (SLCO1B1, Q9Y6L6)

Compounds and other labels in the diagram:
Liver; Sodium

References:
PMID 29126136

Pathway: Sodium acetate Drug Metabolism (PW132162)